Curated chemical-gene interactions, Comparative Toxicogenomics Database
Organism: Rattus norvegicus

Interactions in context:
- [the compound co-treated with Fungicides, Industrial co-treated with Linuron co-treated with enzacamene co-treated with octylmethoxycinnamate co-treated with Dichlorodiphenyl Dichloroethylene co-treated with butylparaben co-treated with Acetaminophen] results in decreased expression of AVP mRNA (PMID 34383603)
- [[Phytochemicals co-treated with Environmental Pollutants co-treated with Food Preservatives co-treated with the compound co-treated with Sunscreening Agents co-treated with Insecticides co-treated with Fungicides, Industrial co-treated with Herbicides] affects the susceptibility to perfluoro-n-nonanoic acid] which results in decreased expression of BDNF protein (PMID 25588985)
- [the compound co-treated with Fungicides, Industrial co-treated with Linuron co-treated with enzacamene co-treated with octylmethoxycinnamate co-treated with Dichlorodiphenyl Dichloroethylene co-treated with butylparaben co-treated with Acetaminophen] results in increased expression of CARTPT mRNA (PMID 34383603)
- [the compound co-treated with Fungicides, Industrial co-treated with Linuron co-treated with enzacamene co-treated with octylmethoxycinnamate co-treated with Dichlorodiphenyl Dichloroethylene co-treated with butylparaben co-treated with Acetaminophen] affects the expression of CRH mRNA (PMID 34383603)
- [perfluoro-n-nonanoic acid co-treated with [Phytochemicals co-treated with Environmental Pollutants co-treated with Food Preservatives co-treated with the compound co-treated with Sunscreening Agents co-treated with Insecticides co-treated with Fungicides, Industrial co-treated with Herbicides]] results in increased expression of CYP19A1 mRNA (PMID 25588985)
- [the compound co-treated with Fungicides, Industrial co-treated with Linuron co-treated with enzacamene co-treated with octylmethoxycinnamate co-treated with Dichlorodiphenyl Dichloroethylene co-treated with butylparaben co-treated with Acetaminophen] results in decreased expression of DNM1 mRNA (PMID 34383603)
- [the compound co-treated with Fungicides, Industrial co-treated with Linuron co-treated with enzacamene co-treated with octylmethoxycinnamate co-treated with Dichlorodiphenyl Dichloroethylene co-treated with butylparaben co-treated with Acetaminophen] results in decreased expression of ESR1 mRNA (PMID 34383603)
- [perfluoro-n-nonanoic acid co-treated with [Phytochemicals co-treated with Environmental Pollutants co-treated with Food Preservatives co-treated with the compound co-treated with Sunscreening Agents co-treated with Insecticides co-treated with Fungicides, Industrial co-treated with Herbicides]] results in decreased expression of FSHB protein (PMID 25588985)
- [the compound co-treated with Fungicides, Industrial co-treated with Linuron co-treated with enzacamene co-treated with octylmethoxycinnamate co-treated with Dichlorodiphenyl Dichloroethylene co-treated with butylparaben co-treated with Acetaminophen] results in decreased expression of GRID2 mRNA (PMID 34383603)
- [the compound co-treated with Fungicides, Industrial co-treated with Linuron co-treated with enzacamene co-treated with octylmethoxycinnamate co-treated with Dichlorodiphenyl Dichloroethylene co-treated with butylparaben co-treated with Acetaminophen] results in decreased expression of GRIN2D mRNA (PMID 34383603)
- [perfluoro-n-nonanoic acid co-treated with [Phytochemicals co-treated with Environmental Pollutants co-treated with Food Preservatives co-treated with the compound co-treated with Sunscreening Agents co-treated with Insecticides co-treated with Fungicides, Industrial co-treated with Herbicides]] results in decreased expression of HSD11B1 mRNA (PMID 25588985)
- [perfluoro-n-nonanoic acid co-treated with [Phytochemicals co-treated with Environmental Pollutants co-treated with Food Preservatives co-treated with the compound co-treated with Sunscreening Agents co-treated with Insecticides co-treated with Fungicides, Industrial co-treated with Herbicides]] results in decreased expression of HSD17B3 mRNA (PMID 25588985)
- [the compound co-treated with Fungicides, Industrial co-treated with Linuron co-treated with enzacamene co-treated with octylmethoxycinnamate co-treated with Dichlorodiphenyl Dichloroethylene co-treated with butylparaben co-treated with Acetaminophen] results in decreased expression of KISS1 mRNA (PMID 34383603)
- [perfluoro-n-nonanoic acid co-treated with [Phytochemicals co-treated with Environmental Pollutants co-treated with Food Preservatives co-treated with the compound co-treated with Sunscreening Agents co-treated with Insecticides co-treated with Fungicides, Industrial co-treated with Herbicides]] results in decreased expression of LHB protein (PMID 25588985)
- [the compound co-treated with Fungicides, Industrial co-treated with Linuron co-treated with enzacamene co-treated with octylmethoxycinnamate co-treated with Dichlorodiphenyl Dichloroethylene co-treated with butylparaben co-treated with Acetaminophen] results in decreased expression of NR3C1 mRNA (PMID 34383603)
- [the compound co-treated with Fungicides, Industrial co-treated with Linuron co-treated with enzacamene co-treated with octylmethoxycinnamate co-treated with Dichlorodiphenyl Dichloroethylene co-treated with butylparaben co-treated with Acetaminophen] results in decreased expression of OXT mRNA (PMID 34383603)
- [[Phytochemicals co-treated with Environmental Pollutants co-treated with Food Preservatives co-treated with the compound co-treated with Sunscreening Agents co-treated with Insecticides co-treated with Fungicides, Industrial co-treated with Herbicides] affects the susceptibility to perfluoro-n-nonanoic acid] which results in decreased expression of POMC protein modified form (PMID 25588985)
- [the compound co-treated with Fungicides, Industrial co-treated with Linuron co-treated with enzacamene co-treated with octylmethoxycinnamate co-treated with Dichlorodiphenyl Dichloroethylene co-treated with butylparaben co-treated with Acetaminophen] affects the expression of POMC mRNA (PMID 34383603)
- [the compound co-treated with Fungicides, Industrial co-treated with Linuron co-treated with enzacamene co-treated with octylmethoxycinnamate co-treated with Dichlorodiphenyl Dichloroethylene co-treated with butylparaben co-treated with Acetaminophen] results in decreased expression of PPP1R1B mRNA (PMID 34383603)
- [[Phytochemicals co-treated with Environmental Pollutants co-treated with Food Preservatives co-treated with the compound co-treated with Sunscreening Agents co-treated with Insecticides co-treated with Fungicides, Industrial co-treated with Herbicides] affects the susceptibility to perfluoro-n-nonanoic acid] which results in decreased expression of PRL protein (PMID 25588985)
- [perfluoro-n-nonanoic acid co-treated with [Phytochemicals co-treated with Environmental Pollutants co-treated with Food Preservatives co-treated with the compound co-treated with Sunscreening Agents co-treated with Insecticides co-treated with Fungicides, Industrial co-treated with Herbicides]] results in increased expression of SLC22A6 protein (PMID 25588985)
- [Phytochemicals co-treated with Environmental Pollutants co-treated with Food Preservatives co-treated with the compound co-treated with Sunscreening Agents co-treated with Insecticides co-treated with Fungicides, Industrial co-treated with Herbicides] inhibits the reaction [perfluoro-n-nonanoic acid results in decreased expression of SLCO4C1 protein] (PMID 25588985)
- [the compound co-treated with Fungicides, Industrial co-treated with Linuron co-treated with enzacamene co-treated with octylmethoxycinnamate co-treated with Dichlorodiphenyl Dichloroethylene co-treated with butylparaben co-treated with Acetaminophen] results in decreased expression of TH mRNA (PMID 34383603)

Effects on cell and tissue processes:
- [[the compound co-treated with Fungicides, Industrial co-treated with Linuron co-treated with enzacamene co-treated with octylmethoxycinnamate co-treated with Dichlorodiphenyl Dichloroethylene co-treated with butylparaben co-treated with Acetaminophen] affects ovarian follicle development] which results in decreased antral ovarian follicle growth, in Ovarian Follicle (PMID 34383603)
- [[the compound co-treated with Fungicides, Industrial co-treated with Linuron co-treated with enzacamene co-treated with octylmethoxycinnamate co-treated with Dichlorodiphenyl Dichloroethylene co-treated with butylparaben co-treated with Acetaminophen] affects estrous cycle] which results in decreased diestrus, in Ovary (PMID 34383603)
- [the compound co-treated with Fungicides, Industrial co-treated with Linuron co-treated with enzacamene co-treated with octylmethoxycinnamate co-treated with Dichlorodiphenyl Dichloroethylene co-treated with butylparaben co-treated with Acetaminophen] affects estrous cycle, in Ovary (PMID 34383603)
- [[the compound co-treated with Fungicides, Industrial co-treated with Linuron co-treated with enzacamene co-treated with octylmethoxycinnamate co-treated with Dichlorodiphenyl Dichloroethylene co-treated with butylparaben co-treated with Acetaminophen] affects estrous cycle] which results in decreased proestrus, in Ovary (PMID 34383603)
- [[the compound co-treated with Fungicides, Industrial co-treated with Linuron co-treated with enzacamene co-treated with octylmethoxycinnamate co-treated with Dichlorodiphenyl Dichloroethylene co-treated with butylparaben co-treated with Acetaminophen] affects estrous cycle] which results in increased estrus, in Ovary (PMID 34383603)
- [[the compound co-treated with Fungicides, Industrial co-treated with Linuron co-treated with enzacamene co-treated with octylmethoxycinnamate co-treated with Dichlorodiphenyl Dichloroethylene co-treated with butylparaben co-treated with Acetaminophen] affects ovarian follicle development] which results in increased female germ-line cyst formation, in Ovarian Follicle (PMID 34383603)
- [[the compound co-treated with Fungicides, Industrial co-treated with Linuron co-treated with enzacamene co-treated with octylmethoxycinnamate co-treated with Dichlorodiphenyl Dichloroethylene co-treated with butylparaben co-treated with Acetaminophen] affects ovarian follicle development] which results in increased germ cell development, in Ovarian Follicle (PMID 34383603)
- [the compound co-treated with Fungicides, Industrial co-treated with Linuron co-treated with enzacamene co-treated with octylmethoxycinnamate co-treated with Dichlorodiphenyl Dichloroethylene co-treated with butylparaben co-treated with Acetaminophen] affects H3K27me3 modified histone binding, in Chromatin (PMID 34383603)
- [[the compound co-treated with Fungicides, Industrial co-treated with Linuron co-treated with enzacamene co-treated with octylmethoxycinnamate co-treated with Dichlorodiphenyl Dichloroethylene co-treated with butylparaben co-treated with Acetaminophen] affects H3K27me3 modified histone binding] which affects the expression of CRH mRNA, in Chromatin (PMID 34383603)
- [[the compound co-treated with Fungicides, Industrial co-treated with Linuron co-treated with enzacamene co-treated with octylmethoxycinnamate co-treated with Dichlorodiphenyl Dichloroethylene co-treated with butylparaben co-treated with Acetaminophen] affects H3K27me3 modified histone binding] which results in decreased expression of KISS1 mRNA, in Chromatin (PMID 34383603)
- [[the compound co-treated with Fungicides, Industrial co-treated with Linuron co-treated with enzacamene co-treated with octylmethoxycinnamate co-treated with Dichlorodiphenyl Dichloroethylene co-treated with butylparaben co-treated with Acetaminophen] affects H3K27me3 modified histone binding] which results in decreased expression of NR3C1 mRNA, in Chromatin (PMID 34383603)
- [[the compound co-treated with Fungicides, Industrial co-treated with Linuron co-treated with enzacamene co-treated with octylmethoxycinnamate co-treated with Dichlorodiphenyl Dichloroethylene co-treated with butylparaben co-treated with Acetaminophen] affects H3K27me3 modified histone binding] which results in decreased expression of TH mRNA, in Chromatin (PMID 34383603)
- [the compound co-treated with Fungicides, Industrial co-treated with Linuron co-treated with enzacamene co-treated with octylmethoxycinnamate co-treated with Dichlorodiphenyl Dichloroethylene co-treated with butylparaben co-treated with Acetaminophen] affects histone H3-K27 trimethylation, in Chromatin (PMID 34383603)
- [the compound co-treated with Fungicides, Industrial co-treated with Linuron co-treated with enzacamene co-treated with octylmethoxycinnamate co-treated with Dichlorodiphenyl Dichloroethylene co-treated with butylparaben co-treated with Acetaminophen] affects histone H3-K4 trimethylation, in Chromatin (PMID 34383603)
- [the compound co-treated with Fungicides, Industrial co-treated with Linuron co-treated with enzacamene co-treated with octylmethoxycinnamate co-treated with Dichlorodiphenyl Dichloroethylene co-treated with butylparaben co-treated with Acetaminophen] affects histone H3-K9 acetylation, in Chromatin (PMID 34383603)
- [the compound co-treated with Fungicides, Industrial co-treated with Linuron co-treated with enzacamene co-treated with octylmethoxycinnamate co-treated with Dichlorodiphenyl Dichloroethylene co-treated with butylparaben co-treated with Acetaminophen] affects lysine-acetylated histone binding, in Chromatin (PMID 34383603)
- [[the compound co-treated with Fungicides, Industrial co-treated with Linuron co-treated with enzacamene co-treated with octylmethoxycinnamate co-treated with Dichlorodiphenyl Dichloroethylene co-treated with butylparaben co-treated with Acetaminophen] affects lysine-acetylated histone binding] which results in decreased expression of ESR1 mRNA, in Chromatin (PMID 34383603)
- [[the compound co-treated with Fungicides, Industrial co-treated with Linuron co-treated with enzacamene co-treated with octylmethoxycinnamate co-treated with Dichlorodiphenyl Dichloroethylene co-treated with butylparaben co-treated with Acetaminophen] affects lysine-acetylated histone binding] which results in decreased expression of NR3C1 mRNA, in Chromatin (PMID 34383603)
- [the compound co-treated with Fungicides, Industrial co-treated with Linuron co-treated with enzacamene co-treated with octylmethoxycinnamate co-treated with Dichlorodiphenyl Dichloroethylene co-treated with butylparaben co-treated with Acetaminophen] affects maternal behavior (PMID 34383603)
- [the compound co-treated with Fungicides, Industrial co-treated with Linuron co-treated with enzacamene co-treated with octylmethoxycinnamate co-treated with Dichlorodiphenyl Dichloroethylene co-treated with butylparaben co-treated with Acetaminophen] affects methylated histone binding, in Chromatin (PMID 34383603)
- [[the compound co-treated with Fungicides, Industrial co-treated with Linuron co-treated with enzacamene co-treated with octylmethoxycinnamate co-treated with Dichlorodiphenyl Dichloroethylene co-treated with butylparaben co-treated with Acetaminophen] affects methylated histone binding] which affects the expression of POMC mRNA, in Chromatin (PMID 34383603)
- [[the compound co-treated with Fungicides, Industrial co-treated with Linuron co-treated with enzacamene co-treated with octylmethoxycinnamate co-treated with Dichlorodiphenyl Dichloroethylene co-treated with butylparaben co-treated with Acetaminophen] affects methylated histone binding] which results in decreased expression of NR3C1 mRNA, in Chromatin (PMID 34383603)
- [[the compound co-treated with Fungicides, Industrial co-treated with Linuron co-treated with enzacamene co-treated with octylmethoxycinnamate co-treated with Dichlorodiphenyl Dichloroethylene co-treated with butylparaben co-treated with Acetaminophen] affects methylated histone binding] which results in decreased expression of OXT mRNA, in Chromatin (PMID 34383603)
- [[the compound co-treated with Fungicides, Industrial co-treated with Linuron co-treated with enzacamene co-treated with octylmethoxycinnamate co-treated with Dichlorodiphenyl Dichloroethylene co-treated with butylparaben co-treated with Acetaminophen] affects methylated histone binding] which results in decreased expression of TH mRNA, in Chromatin (PMID 34383603)
- [[the compound co-treated with Fungicides, Industrial co-treated with Linuron co-treated with enzacamene co-treated with octylmethoxycinnamate co-treated with Dichlorodiphenyl Dichloroethylene co-treated with butylparaben co-treated with Acetaminophen] affects ovarian follicle development] which results in increased ovarian follicle atresia, in Ovarian Follicle (PMID 34383603)
- [the compound co-treated with Fungicides, Industrial co-treated with Linuron co-treated with enzacamene co-treated with octylmethoxycinnamate co-treated with Dichlorodiphenyl Dichloroethylene co-treated with butylparaben co-treated with Acetaminophen] affects ovarian follicle development, in Ovarian Follicle (PMID 34383603)

Compound: Plasticizers (MeSH D010968)
